GPR21 (Homo sapiens): relations recorded in Comparative Toxicogenomics Database
Gene-to-gene relations here were derived automatically, often by joining two papers through a shared chemical. They need not mean that one gene acts on the other.

GPR21 is affected by (-)-epigallocatechin 3-gallate [PMID 22079256]; CGP 52608 [PMID 28238834]; Lactic Acid [PMID 30851411]; T-2 toxin [PMID 34581912]; cadmium atom [PMID 24376830]; cinnamaldehyde [PMID 19524605]; cobalt dichloride [PMID 19376846]; potassium chromate [PMID 22079256]; sunitinib [PMID 31533062]; valproic acid [PMID 29154799].
GPR21 is in a complex with RORA.